MNXR103312: Binding of psyllium with glycocholate in the intestinal lumen, reducing serum cholsterol levels.

Reaction: glycocholate (MNXM1371202) + Psyllium (MNXM163567) = Psillium-glycocholic acid complex (MNXM165091)
Not balanced or not checked.
Compounds:
- glycocholate (MNXM1371202; chebi:29746), C26H42NO6, charge -1, SMILES C[C@H](CCC(=O)NCC(=O)[O-])[C@H]1CC[C@H]2[C@@H]3[C@H](O)C[C@@H]4C[C@H](O)CC[C@]4(C)[C@H]3C[C@H](O)[C@]12C
- Psyllium (MNXM163567; biggM:psyl)
- Psillium-glycocholic acid complex (MNXM165091; biggM:psylchol)

The same reaction in each source database:
- BiGG PSYGCHe (Binding of psyllium with glycocholate in the intestinal lumen, reducing serum cholsterol levels.): Psillium-glycocholic acid complex = Glycocholate + Psyllium
